MNXR110807: trichloroethene,NADPH:oxygen oxidoreductase (RH-hydroxylating or -epoxidizing)

Reaction: trichloroethene + H(+) + O2 + NADPH = trichloroacetaldehyde + NADP(+) + H2O
Mass and charge balanced.
Compounds:
- trichloroethene (MNXM1198; chebi:16602), C2HCl3, charge 0, SMILES ClC=C(Cl)Cl
- H(+) (MNXM1; mnx:PROTON), H, charge 1, SMILES [H+]
- O2 (MNXM735438; chebi:15379), O2, charge 0, SMILES O=O
- NADPH (MNXM738702; chebi:57783), C21H26N7O17P3, charge -4, SMILES NC(=O)C1=CN([C@@H]2O[C@H](COP(=O)([O-])OP(=O)([O-])OC[C@H]3O[C@@H](N4C=NC5=C4N=CN=C5N)[C@H](OP(=O)([O-])[O-])[C@@H]3O)[C@@H](O)[C@H]2O)C=CC1
- trichloroacetaldehyde (MNXM5313; chebi:48814), C2HCl3O, charge 0, SMILES O=CC(Cl)(Cl)Cl
- NADP(+) (MNXM5; chebi:58349), C21H25N7O17P3, charge -3, SMILES NC(=O)C1=CC=C[N+]([C@@H]2O[C@H](COP(=O)([O-])OP(=O)([O-])OC[C@H]3O[C@@H](N4C=NC5=C4N=CN=C5N)[C@H](OP(=O)([O-])[O-])[C@@H]3O)[C@@H](O)[C@H]2O)=C1
- H2O (WATER; mnx:WATER), H2O, charge 0, SMILES [H]O[H]
EC numbers: 1.14.14.-; 1.14.14.1 (unspecific monooxygenase)

The same reaction in each source database:
- KEGG R07099 (trichloroethene,NADPH:oxygen oxidoreductase (RH-hydroxylating or -epoxidizing)): Trichloroethene + NADPH + Oxygen + H+ <=> Chloral + NADP+ + H2O
- ModelSEED rxn04902 (trichloroethene, NADPH:oxygen oxidoreductase (RH-hydroxylating or -epoxidizing); -epoxidizing); R07099; Trichloroethene, NADPH:oxygen oxidoreductase (RH-hydroxylating or): NADPH + O2 + H+ + TCE = H2O + NADP + Chloral
- VMH HMR_7033: O2 + h + Nicotinamide adenine dinucleotide phosphate - reduced + Trichloroethene => Water + Nicotinamide adenine dinucleotide phosphate + Chloral
